Ligand: GPC4
Organism: Homo sapiens
Protein name: Glypican-4

Receptors in cell-cell communication lists:
1. COL18A1 (Collagen alpha-1(XVIII) chain): listed by Cellinker (via LIANA); most lists have ligand and receptor the other way round
2. FGFR4 (Fibroblast growth factor receptor 4): listed by Cellinker (via LIANA)
3. FGFRL1 (Fibroblast growth factor receptor-like 1): listed by Cellinker (via LIANA)
4. FLT1 (Vascular endothelial growth factor receptor 1): listed by Cellinker (via LIANA)
5. IGDCC4 (Immunoglobulin superfamily DCC subclass member 4): listed by Cellinker (via LIANA)
6. INS (Insulin): listed by OmniPath ligrecextra; stimulation
7. LRRTM4 (Leucine-rich repeat transmembrane neuronal protein 4): listed by ConnectomeDB2025; inferred from the human pair; PMID 23911103
8. PTPRS (Receptor-type tyrosine-protein phosphatase S): listed by ConnectomeDB2025; inferred from the human pair; PMID 29934346
9. TNFRSF11B (Tumor necrosis factor receptor superfamily member 11B): listed by Cellinker (via LIANA)